Genetic-based biomarkers and next-generation sequencing: the future of personalized care in colorectal cancer
Genetic-based biomarkers and next-generation sequencing: the future of personalized care in colorectal cancer. Redecca Y Kim, et al. Per Med. ;8(3):331-345. PMC3646399, Figure 1

Upon activation by extracellular ligands, EGF receptor dimerizes and autophosphorylates. This leads to activation of RAS, which then complexes with RAF. The RAS/RAF complex then phosphorylates and thereby activates MEK. MEK in turn phosphorylates MAPK/ERK. Phosphorylation of multiple nuclear transcription factors by activated MAPK/ERK ultimately leads to DNA synthesis and cell proliferation.
